Candidate Homo sapiens genes, from OCR of the figure and alias matching: NOTCH4, NOTCH1, CSHL1, NOTCH2, NOTCH3

Caption: . Notch signaling pathway.
Paper: Bladder cancer stem cells: clonal origin and therapeutic perspectives. Yi Li, et al. Oncotarget. 2017 Sep 12;8(39):66668-66679. PMC5630446, Figure 3
Pathway figure: Bladder cancer stem cells: clonal origin and therapeutic perspectives
